# Murideoxycholate
KEGG compound C15515
Also called: Murideoxycholic acid; 6beta-Hydroxylithocholate; 3alpha,6beta-Dihydroxy-5beta-cholanic acid

Properties:
* Formula: C24H40O4
* Exact mass: 392.2927
* Mol weight: 392.57

Reactions:
* Lithocholic acid + [Reduced NADPH---hemoprotein reductase] + Oxygen <=> Murideoxycholate + [Oxidized NADPH---hemoprotein reductase] + H2O (R07203, EC 1.14.14.138)

Pathways:
* Secondary bile acid biosynthesis (map00121)

Classification:
* Compounds with biological roles > Steroids > 24-Carbon atoms > Cholane derivatives
* Lipids > ST  Sterol lipids > ST04 Bile acids and derivatives > ST0401 C24 bile acids, alcohols, and derivatives

Cross-references:
* PubChem: 17396507
* LIPIDMAPS: LMST04010025
* NIKKAJI: J472.757F
